EC 2.7.10.4: C-terminal Src kinase (BRENDA)

Protein in Homo sapiens: CSK (P41240) [Vang 1998]
Natural substrates and products in Homo sapiens: ATP + [Lck]-(L-tyrosine) -> ADP + [Lck]-(L-tyrosine)-phosphate [Vang 1998]
Substrates and products in Homo sapiens: ATP + poly(Glu-Tyr) -> ADP + poly(Glu-Tyr)-phosphate [Vang 1998]; autophosphorylation of the enzyme does not influence its catalytic activity [Vang 1998]
Metals and ions in Homo sapiens: Mg2+ (optimum activity at 4-10 mM Mg2+) [Vang 1998]; Mn2+ (optimum activity at 2-3 mM Mn2+) [Vang 1998]; physiological concentrations of Ca2+ (less than 10 mM) are without effect [Vang 1998]
Inhibitors (-) in Homo sapiens: Ca2+ (with Mg+, there is a steep fall in enzyme activity towards poly(Glu-Tyr) when the Ca2+ concentrations are in the millimolar range) [Vang 1998]; K+ (with Mg2+, a 50% decrease in enzyme activity occurs below 20 mM K+, while the activity is less sensitive to K+ in the presence of Mn2+, and a 50% reduction occurs around 50 mM K+) [Vang 1998]; Mg2+ (inhibitory at concentrations higher than 10 mM) [Vang 1998]; Mn2+ (inhibitory at concentrations higher than 3 mM) [Vang 1998]; Na+ (50% reduction in enzyme activity below 20 mM and above 50 mM Na+. The activity is less sensitive to Na+ in the presence of Mn2+) [Vang 1998]; phosphate (the addition of inorganic phosphate above 100 mM strongly inhibits the enzyme's catalytic activity towards poly(Glu-Tyr) in the presence of Mn2+ but not in the presence of Mg2+. Phosphorylation of a physiological substrate (Lck) and autophosphorylation of the enzyme is not inhibited by phosphate) [Vang 1998]
KM in Homo sapiens: 0.0054 mM for ATP (in the presence of Mn2+, at pH 7.4 and 30°C) [Vang 1998]; 0.0569 mM for ATP (in the presence of Mg2+, at pH 7.4 and 30°C) [Vang 1998]
Subunits in Homo sapiens: x * about 50000, SDS-PAGE [Vang 1998]
Thermal stability in Homo sapiens: 30 °C (the enzyme is relatively unstable at 30°C, and the stability is not changed by autophosphorylation) [Vang 1998]
Cloning in Homo sapiens: expressed as fusion protein with glutathione-S-transferase in Escherichia coli BL21 cells [Vang 1998]
Purification in Homo sapiens: glutathione-agarose chromatography [Vang 1998]
Names used in Homo sapiens: C-terminal Src kinase [Vang 1998]; Csk [Vang 1998]

References:
[Vang 1998] Vang, T.; Tasken, K.; Skalhegg, B.; Hansson, V.; Levy, F. Kinetic properties of the C-terminal Src kinase, p50(csk) (1998), Biochim. Biophys. Acta, 1384, 285-293.